SBA1 (SGD:S000001600)
GO-CAM causal activity model. Organism: Saccharomyces cerevisiae S288C.

Annotated activities:
- SBA1 acts in positive regulation of telomere maintenance via telomerase [PMID 17389357]
- SBA1 acts in negative regulation of DNA binding (input MCM1) [PMID 23022381]
- SBA1 acts in protein folding [PMID 9632755]
- SBA1 has protein-folding chaperone binding; input HSP82 [PMID 9632755]
- SBA1 has protein-folding chaperone binding [PMID 9632755]
Other statements:
- SBA1 (located in cytoplasm) [PMID 10207098]
- SBA1 (located in nucleus) [PMID 10207098]